Organism: Rattus norvegicus
Source: CORUM
Purification: experimental
Reference: PMID 10449790

Subunits (4):
- Gabrq (gamma-aminobutyric acid type A receptor subunit theta): GABA theta subunit
- Gabrg1 (gamma-aminobutyric acid type A receptor subunit gamma 1): Gamma-aminobutyric acid receptor subunit gamma-1
- Gabrb1 (gamma-aminobutyric acid type A receptor subunit beta1): Gamma-aminobutyric acid receptor subunit beta-1
- Gabra2 (gamma-aminobutyric acid type A receptor subunit alpha 2): Gamma-aminobutyric acid receptor subunit alpha-2

Complex: GABA-A receptor (Gabra2, Gabrb1, Gabrg1, Gabrq)
Functions: GABA-A receptor activity
